Pathway: L-tryptophan degradation via kynurenine pathway
Organism: Burkholderia ambifaria (strain ATCC BAA-244 / DSM 16087 / CCUG 44356 / LMG 19182 / AMMD) (Burkholderia cepacia (strain AMMD))

Class: Amino-acid degradation

Sub-pathway: L-kynurenine from L-tryptophan
Step 1 of 2: Tryptophan 2,3-dioxygenase, gene kynA (Bamb_2627), UniProt Q0BCE0, EC 1.13.11.11
  L-tryptophan + O2 = N-formyl-L-kynurenine [RHEA:24536]
  Cofactors: heme
  Function: Heme-dependent dioxygenase that catalyzes the oxidative cleavage of the L-tryptophan (L-Trp) pyrrole ring and converts L-tryptophan to N-formyl-L-kynurenine. Catalyzes the oxidative cleavage of the indole moiety.
  Evidence for the pathway: by sequence model
Step 2 of 2: Kynurenine formamidase, gene kynB (Bamb_2625), UniProt Q0BCE2, EC 3.5.1.9
  N-formyl-L-kynurenine + H2O = L-kynurenine + formate + H(+) [RHEA:13009]
  Cofactors: Zn(2+)
  Function: Catalyzes the hydrolysis of N-formyl-L-kynurenine to L-kynurenine, the second step in the kynurenine pathway of tryptophan degradation.
  Evidence for the pathway: by sequence model
